Candidate Homo sapiens genes, from OCR of the figure and alias matching: BCR, CD40, LYN, TRAF3, SYK, TRAF2, BAX, BCL2, MCL1, BTK, MTOR, RELB, CDK6, CDK4, ATM, MDM2, MDM4

Caption: BCR engagement induces a cascade of phosphorylation/activation of the pathway kinases (e.g. SYK, PI3Kδ, and BTK), leading to activation of the canonical NFκB pathway. Loss of function mutations in BIRC3 (encodes cIAP2) and TRAF2 release NIK from the inhibition, which leads to non-canonical NFκB pathway activation. Upon activation by apoptotic stimuli, the BH3-only proteins (e.g. BIM and BAD) inhibit the anti-apoptotic BCL-2 family members (e.g. BCL-2 and BCL-XL), thus releasing the pro-apoptotic members BAX and BAK and inducing apoptosis through caspase activation. Cyclin-D1 dimerizes with CDK4 and CDK6 to phosphorylate the Rb protein, thus releasing the transcription factor E2F and promoting cell cycle entry. Upon DNA damage, ATM activates P53 to initiate DNA repair, cell cycle inhibition, or even cell death. CHK1 and CHK2 kinases activate P53 while MDM2 and MDM4 E3-ubiquitin ligases inhibit P53. Illustration by authors.
Paper: Do Mantle Cell Lymphomas have an “Achilles Heel”?. Nakhle Saba, et al. Curr Opin Hematol. ;21(4):350-357. PMC4144918, Fig. 1
Pathway figure: Do Mantle Cell Lymphomas have an “Achilles Heel”?
